A drug

Properties:
* Formula: C18H14F3N3O4S
* Exact mass: 425.0657
* Mol weight: 425.38

Efficacy:
* Coccidiostat (veterinary)

This drug is Toltrazuril (USAN/INN).
KEGG drug D06187

Cross-references:
* CAS: 69004-03-1
* PubChem: 47207845
* LigandBox: D06187
* J-GLOBAL: J22.790K
